Reaction: O2 + Chlorogenate <-> 2 H2O + Oxidized chlorogenic acid (SABIO-RK)

Prunus armeniaca: catechol oxidase (EC 1.10.3.1), PPO (O81103). Source: Purification and Characterization of Latent Polyphenol Oxidase from Apricot (Prunus armeniaca L.) (PMID 28812349).
  Chlorogenate + O2 => H2O + Oxidized chlorogenic acid; tissue fruit; 25 °C; kcat/Km(Chlorogenate) 5e+05 ± 8e+04 M^-1 s^-1, concentration(unknown compound) 0.0025 mg/ml, kcat 1400 ± 210 s^-1, concentration(Chlorogenate) 0 to 0.16 M, Km(Chlorogenate) 0.0027 ± 0.00016 M